# Bacterio-chlorophyll c
KEGG compound C11244
Also called: Bacterio-chlorophyll d; Bacterio-chlorophyll e

Properties
* Formula: C44H48MgN4O4R4

Comment
* Bacterio-chlorophyll c,d,e core structure

Cross-references
* PubChem: 13422
* ChEBI: 2976
